csgD regulon
Escherichia coli str. K-12 substr. MG1655, Abasy Atlas

Regulator gene: b1040, DNA-binding transcriptional dual regulator CsgD

Activated targets (13):
- dgcC, diguanylate cyclase DgcC: strong evidence
- yccT (b0964), conserved protein: strong evidence
- yccJ (b1003), predicted protein: strong evidence
- nlpA (b3661), lipoprotein-28: strong evidence
- iraP (b0382), anti-adaptor protein for σS stabilization: strong evidence
- wrbA (b1004), NAD(P)H:quinone oxidoreductase: strong evidence
- csgG (b1037), curli secretion channel: strong evidence
- csgF (b1038), curli assembly component: strong evidence
- csgE (b1039), curli transport specificity factor: strong evidence
- csgD (b1040), CsgD DNA-binding transcriptional dual regulator: strong evidence
- csgC (b1043), putative curli production protein: strong evidence
- csgB (b1041), curlin, minor subunit: strong evidence
- csgA (b1042), curlin, major subunit: strong evidence

Repressed targets (15):
- yhbS (b3156), predicted acyltransferase with acyl-CoA N-acyltransferase domain: strong evidence
- pepD (b0237), peptidase D: weak evidence
- tcyJ, cystine ABC transporter periplasmic binding protein: strong evidence
- fliZ (b1921), FliZ DNA-binding transcriptional regulator: strong evidence
- ubiT, anaerobic ubiquinone biosynthesis accessory factor UbiT: strong evidence
- fliI (b1941), flagellum-specific ATP synthase FliI: strong evidence
- fliH (b1940), flagellar biosynthesis protein FliH: strong evidence
- fliK (b1943), flagellar hook-length control protein FliK: strong evidence
- fliJ (b1942), flagellar biosynthesis protein FliJ: strong evidence
- fliE (b1937), flagellar basal-body protein FliE: strong evidence
- fliG (b1939), flagellar motor switch protein FliG: strong evidence
- fliF (b1938), flagellar M-ring protein FliF; basal-body MS(membrane and supramembrane)-ring and collar protein: strong evidence
- fliA (b1922), RNA polymerase, sigma 28 (sigma F) factor: strong evidence
- flgN (b1070), flagellar biosynthesis protein FlgN: strong evidence
- flgM (b1071), anti-sigma factor for FliA (σ28): strong evidence
